Phospholipid metabolism in Staphylococcus aureus (strain COL)

Class: Lipid metabolism

Member: Phosphate acyltransferase, gene plsX (SACOL1243), UniProt Q5HGK4, EC 2.3.1.274
  a fatty acyl-[ACP] + phosphate = an acyl phosphate + holo-[ACP] [RHEA:42292]
  Location: Cytoplasm
  Evidence for the pathway: by sequence model
Member: Glycerol-3-phosphate acyltransferase, gene plsY (SACOL1388), UniProt Q5HG66, EC 2.3.1.275
  an acyl phosphate + sn-glycerol 3-phosphate = a 1-acyl-sn-glycero-3-phosphate + phosphate [RHEA:34075]
  Location: Cell membrane; Multi-pass membrane protein
  Function: Catalyzes the transfer of an acyl group from acyl-phosphate (acyl-PO(4)) to glycerol-3-phosphate (G3P) to form lysophosphatidic acid (LPA). This enzyme utilizes acyl-phosphate as fatty acyl donor, but not acyl-CoA or acyl-ACP.
  Evidence for the pathway: by sequence model
